ACAP1 (Homo sapiens): relations recorded in Comparative Toxicogenomics Database
This database curates links between chemicals and genes. Its gene-to-gene pairs are inferred by rule, often only because both genes are linked to the same chemical, so the cited papers may not show a direct effect.

ACAP1 has its expression controlled by NOG [PMID 27188386].
ACAP1 is affected by Arsenic [PMID 32525701]; N(alpha)-methyl-L-tryptophan [PMID 31054353]; S-(1,2-dichlorovinyl)-L-cysteine [PMID 35811015]; benzo[a]pyrene [PMID 27901495]; bisphenol A [PMID 31601247, 36232920]; cisplatin [PMID 27392435]; copper(II) sulfate [PMID 19549813]; cytarabine [PMID 19194470]; dorsomorphin [PMID 27188386]; entinostat [PMID 27188386]; lipopolysaccharide [PMID 35811015]; nickel atom [PMID 25583101]; sunitinib [PMID 31533062].